Pathway figure: Signal Transduction pathway for STAT3
Paper: Endothelial Cell Energy Metabolism, Proliferation, and Apoptosis in Pulmonary Hypertension. Weiling Xu, et al. Compr Physiol. 2011 Jan;1(1):357-372. PMC6467053, Figure 2
Possible Homo sapiens genes, matched automatically to the figure's text: EPO, JAK1, JAK2, STAT3, STAT1

Caption: IL-6, Epo, or growth factors bind their receptors on endothelial cells and induce a tyrosine (Tyr) phosphorylation cascade, which involves activation of receptor-associated Janus kinase family tyrosine kinases (Jak/Tyk) by cross-phosphorylation. STAT3 phosphorylation, homodimerization and/or heterodimerization (with STAT1) and translocation to the nucleus, is followed by binding to DNA elements to activate transcription of genes that promote angiogenesis and cell survival, such as vascular endothelial growth factor (VEGF) and HIF-1α. Serine (Ser) phosphorylation of STAT 3 appears to be required for its action in mitochondria. Bone morphogenetic proteins (BMPs) bind to bone morphogenetic protein receptor type II (BMPRII), and induce growth arrest through intracellular signaling pathways of the Smad proteins, which act in part through interaction with, and inactivation of, STAT3. GAS, γ-activated site; SIE, cis-inducible element.
